Organism: Bos taurus
Type: enzyme
General function: Energy production and conversion

## Associated metabolites
Hydrogen

Protein: ATP synthase subunit a (gene ATP6, UniProt B1NZK3, BMDBP00780)